One subsystem of iAM_Pf480, a genome-scale metabolic model of Plasmodium falciparum 3D7: 10 reactions and 8 genes.
The model file names no subsystems; reactions are grouped by the subsystem or pathway that their identifiers have in BiGG, VMH, KEGG or MetaCyc, so a group may be only a fragment of its pathway.

1. Deoxyribose-phosphate aldolase, EC 4.1.2.4
   2-Deoxy-D-ribose 5-phosphate <-> Acetaldehyde + Glyceraldehyde 3-phosphate  (cytosol)
   Genes: DPA [PF3D7_1021600]
   Rhea 12823, 12822; KEGG R01066; MetaNetX MNXR97787

2. Glycerol kinase, EC 2.7.1.30
   ATP + Glycerol -> ADP + Glycerol 3-phosphate + H+  (cytosol)
   Genes: PF3D7_1351600
   Rhea 21644, 21645; KEGG R00847; MetaNetX MNXR100348

3. Hexokinase (D-mannose:ATP), EC 2.7.1.1, 2.7.1.7
   ATP + D-Mannose -> ADP + H+ + D-Mannose 6-phosphate  (cytosol)
   Genes: HK [PF3D7_0624000]
   Rhea 11028, 11030; KEGG R01326; MetaNetX MNXR95795

4. Mannose-6-phosphate isomerase, EC 5.3.1.8
   D-Mannose 6-phosphate <-> D-Fructose 6-phosphate  (cytosol)
   Genes: PF3D7_0801800
   KEGG R01819; MetaNetX MNXR101382

5. D-fructose 6-phosphate phosphatase
   D-Fructose 6-phosphate + H2O -> D-Fructose + Phosphate  (cytosol)
   Genes: PNPase [PF3D7_0715000] or PGM2 [PF3D7_0413500]
   MetaNetX MNXR99077

6. Hexokinase (D-fructose:ATP), EC 2.7.1.1, 2.7.1.4
   ATP + D-Fructose -> ADP + D-Fructose 6-phosphate + H+  (cytosol)
   Genes: HK [PF3D7_0624000]
   KEGG R00867; MetaNetX MNXR100614

7. Phosphomannomutase, EC 5.4.2.8
   D-Mannose 1-phosphate <-> D-Mannose 6-phosphate  (cytosol)
   Genes: HAD5 [PF3D7_1017400]
   Rhea 11141, 11143; KEGG R01818; MetaNetX MNXR101729

8. Gluconokinase, EC 2.7.1.12
   ATP + D-Gluconate -> 6-Phospho-D-gluconate + ADP + H+  (cytosol)
   Genes: PF3D7_1351600
   Rhea 19434, 19436; KEGG R01737; MetaNetX MNXR100390

9. Phosphoglucomutase, EC 5.4.2.2, 5.4.2.8, 5.4.2.5
   D-Glucose 1-phosphate <-> D-Glucose 6-phosphate  (cytosol)
   Genes: PF3D7_1012500
   KEGG R08639; MetaNetX MNXR102548

10. Phosphopentomutase, EC 5.4.2.7, 5.4.2.2
   Alpha-D-Ribose 1-phosphate <-> Alpha-D-Ribose 5-phosphate  (cytosol)
   Genes: PF3D7_1012500
   MetaNetX MNXR103115

Subsystem: Alternate Carbon Metabolism